MNXR185877: reaction in the MetaNetX namespace

Reaction: phosphoramidate + H(+) + L-glutamate = N(5)-phospho-L-glutamine + H2O
Mass and charge balanced.
Compounds:
- phosphoramidate (MNXM1851; chebi:29920), H2NO3P, charge -2, SMILES [H]N([H])P(=O)([O-])[O-]
- H(+) (MNXM1; mnx:PROTON), H, charge 1, SMILES [H+]
- L-glutamate (MNXM741173; chebi:29985), C5H8NO4, charge -1, SMILES [NH3+][C@@H](CCC(=O)[O-])C(=O)[O-]
- N(5)-phospho-L-glutamine (MNXM745692; chebi:139073), C5H9N2O6P, charge -2, SMILES [NH3+][C@@H](CCC(=O)NP(=O)([O-])[O-])C(=O)[O-]
- H2O (WATER; mnx:WATER), H2O, charge 0, SMILES [H]O[H]
EC numbers: 3.5.1

The same reaction in each source database:
- MetaCyc RXN-19000: N5-phospho-L-glutamine + H2O => phosphoramidate + L-glutamate + H+
- ModelSEED rxn44686: H2O + L-glutamine phosphate = L-Glutamate + H+ + Phosphoramidate
